Curated chemical-gene interactions, Comparative Toxicogenomics Database
Organism: Caenorhabditis elegans

Interactions in context:
- EGL-30 protein results in increased susceptibility to the compound (PMID 15296755)
- EGL-8 protein results in increased susceptibility to the compound (PMID 15296755)
- GOA-1 protein results in decreased susceptibility to the compound (PMID 15296755)
- LAT-1 protein results in increased susceptibility to the compound (PMID 15296755)
- LAT-2 protein results in increased susceptibility to the compound (PMID 15296755)
- SNB-1 protein results in increased susceptibility to the compound (PMID 15296755)
- UNC-13 protein results in increased susceptibility to the compound (PMID 15296755)

Compound: emodepside (MeSH C468987)
